Ortholog: Straboviridae DNA primase
KEGG ortholog K18948
Symbol: gp61
EC: 2.7.7.-

## Pathways
* Viral replication (map03240)

## Functional classification
* KEGG Orthology (KO) > Brite Hierarchies > Viral protein families > Viral proteins
* Viral proteins > dsDNA viruses (phages) > Escherichia phage

## Cross-references
* GO: 0003896

## References
* Jose D et al. Assembly and subunit stoichiometry of the functional helicase-primase (primosome) complex of bacteriophage T4. Proc Natl Acad Sci U S A 109:13596-601 (2012) doi:10.1073/pnas.1210040109
